Pathway figure: Molecular Mechanisms of EndoMT
Paper: Endothelial to Mesenchymal Transition (EndoMT) in the Pathogenesis of Human Fibrotic Diseases. Sonsoles Piera-Velazquez, et al. J Clin Med. 2016 Apr;5(4):45. PMC4850468, F1
Automatic matches of the figure's words to Homo sapiens gene names (unchecked): CAV1, SMAD3, SMAD4, SMAD2, NOX4, SHH, HIF1A, PTCH1, SMO, NOTCH1, COMP, TIMP1

Caption: Molecular Mechanisms of EndoMT. The diagram shows the TGF-β, ET-1, NOTCH, CAV-1, Wnt, NOX4, and HIF-1α pathways that may participate in the EndoMT process. The most important pathway is initiated following TGF-β-binding and subsequent activation of Smad-dependent and Smad-independent TGF-β intracellular signaling. TGF-β causes a direct stimulation of NOX4 expression that results in Snail1 mediated EndoMT. ET-1 induces a synergistic stimulation of TGF-β-induced EndoMT involving the canonical Smad pathways. Hypoxia also induces EndoMT through the effects of Hif1α activation of Snail1. Snail1 has emerged as a crucial regulatory molecule in EndoMT and its levels are modulated by GSK3-mediated phosphorylation as phosphorylated Snail1 undergoes proteasomal degradation. Cav1 exerts an inhibitory effect owing to the internalization of TGF-β receptors and their subsequent degradation. Morphogen pathways including Wnt, Sonic Hh, and NOTCH also may modulate EndoMT. The ultimate effect of these complex intracellular signaling events is the activation of a mesenchymal cell specific transcriptional gene regulation program leading to the increased production of various myofibroblast-specific and profibrotic macromolecules including α-SMA, COL1, COL3, FN, COMP, and the MMP-inhibitor TIMP. These events are accompanied by the repression of EC-specific gene products such as CD31/PECAM-1, VE-cadherin, and von Willebrand Factor (not shown in the diagram) resulting in the phenotypic conversion of EC into myofibroblasts, the cells ultimately responsible for the fibrotic process.
